H2AB2 (Homo sapiens): relations recorded in Comparative Toxicogenomics Database

H2AB2 is affected by chromium(6+) [PMID 30690063]; valproic acid [PMID 29154799].